# Dexmedetomidine hydrochloride (JAN/USP)
KEGG drug D01205
Also called: Igalmi (TN); Precedex (TN)

Properties:
Formula: C13H16N2. HCl
Exact mass: 236.1080
Mol weight: 236.74

Efficacy:
Sedative-hypnotic, Tranquilizer, alpha2-Adrenergic receptor agonist

Diseases:
Schizophrenia
Bipolar I or II disorder

Targets:
ADRA2

Pathways of the targets:
Neuroactive ligand-receptor interaction (hsa04080)

Metabolism:
Enzyme: CYP2A6; CYP1A2, CYP2E1, CYP2D6, CYP2C19

Class:
Cardiovascular agent
DG01456  Adrenergic receptor agonist
DG01450  alpha-Adrenergic receptor agonist
DG01449  alpha2-Adrenergic receptor agonist
Metabolizing enzyme substrate
DG01892  CYP1A2 substrate
DG01638  CYP2A6 substrate
DG01639  CYP2C19 substrate
DG01644  CYP2D6 substrate
DG02855  CYP2E1 substrate

Products:
DEXMEDETOMIDINE (Accord Healthcare), DEXMEDETOMIDINE (Accord Healthcare), DEXMEDETOMIDINE (Avenacy), DEXMEDETOMIDINE (Eugia US LLC), DEXMEDETOMIDINE (Gland Pharma Limited), DEXMEDETOMIDINE (Medical Purchasing Solutions), DEXMEDETOMIDINE (Medical Purchasing Solutions), DEXMEDETOMIDINE (Meitheal Pharmaceuticals), DEXMEDETOMIDINE (Mylan Institutional LLC), DEXMEDETOMIDINE (Piramal Critical Care), DEXMEDETOMIDINE (Piramal Critical Care), DEXMEDETOMIDINE (Piramal Critical Care), DEXMEDETOMIDINE HCL (Hikma Pharmaceuticals USA), DEXMEDETOMIDINE HCL (Medical Purchasing Solutions), DEXMEDETOMIDINE HYDROCHLORIDE (Amneal Pharmaceuticals LLC), DEXMEDETOMIDINE HYDROCHLORIDE (Amneal Pharmaceuticals LLC), DEXMEDETOMIDINE HYDROCHLORIDE (Baxter Healthcare Company), DEXMEDETOMIDINE HYDROCHLORIDE (Baxter Healthcare Corporation), DEXMEDETOMIDINE HYDROCHLORIDE (CIVICA), DEXMEDETOMIDINE HYDROCHLORIDE (Dr.Reddy's Laboratories), DEXMEDETOMIDINE HYDROCHLORIDE (ENDO USA), DEXMEDETOMIDINE HYDROCHLORIDE (Fresenius Kabi USA), DEXMEDETOMIDINE HYDROCHLORIDE (Fresenius Kabi USA), DEXMEDETOMIDINE HYDROCHLORIDE (Gland Pharma Limited), DEXMEDETOMIDINE HYDROCHLORIDE (Hikma Pharmaceuticals USA), DEXMEDETOMIDINE HYDROCHLORIDE (Medical Purchasing Solutions), DEXMEDETOMIDINE HYDROCHLORIDE (Medical Purchasing Solutions), DEXMEDETOMIDINE HYDROCHLORIDE (Medical Purchasing Solutions), DEXMEDETOMIDINE HYDROCHLORIDE (Mylan Institutional LLC), DEXMEDETOMIDINE HYDROCHLORIDE (Piramal Critical Care), DEXMEDETOMIDINE HYDROCHLORIDE (Slayback Pharma LLC), DEXMEDETOMIDINE HYDROCHLORIDE (Slayback Pharma LLC), DEXMEDETOMIDINE HYDROCHLORIDE (Somerset Therapeutics), DEXMEDETOMIDINE HYDROCHLORIDE (Sun Pharmaceuticals Industries), DEXMEDETOMIDINE HYDROCHLORIDE (Wilshire Pharmaceuticals), DEXMEDETOMIDINE HYDROCHLORIDE (Zydus Lifesciences Limited), DEXMEDETOMIDINE HYDROCHLORIDE (Zydus Pharmaceuticals USA), DEXMEDETOMIDINE HYDROCHLORIDE IN 0.9% SODIUM CHLORIDE (Baxter Healthcare Corporation), DEXMEDETOMIDINE HYDROCHLORIDE IN 0.9% SODIUM CHLORIDE (Sagent Pharmaceuticals), DEXMEDETOMIDINE HYDROCHLORIDE IN 0.9% SODIUM CHLORIDE (Sandoz), DEXMEDETOMIDINE HYDROCHLORIDE IN SODIUM CHLORIDE (Precision Dose)

Classification:
Anatomical Therapeutic Chemical (ATC) classification > N NERVOUS SYSTEM > N05 PSYCHOLEPTICS > N05C HYPNOTICS AND SEDATIVES > N05CM Other hypnotics and sedatives > N05CM18 Dexmedetomidine
Therapeutic category of drugs in Japan > 1  Agents affecting nervous system and sensory organs > 11  Agents affecting central nervous system > 112  Hypnotics and sedatives, anxiolytics > 1129  Others
Drug groups > Cardiovascular agent > DG01456  Adrenergic receptor agonist > DG01450  alpha-Adrenergic receptor agonist > DG01449  alpha2-Adrenergic receptor agonist > DG00926  Dexmedetomidine
Drug groups > Metabolizing enzyme substrate > DG01892  CYP1A2 substrate > DG00926  Dexmedetomidine
Drug groups > Metabolizing enzyme substrate > DG01638  CYP2A6 substrate > DG00926  Dexmedetomidine
Drug groups > Metabolizing enzyme substrate > DG01639  CYP2C19 substrate > DG00926  Dexmedetomidine
Drug groups > Metabolizing enzyme substrate > DG01644  CYP2D6 substrate > DG00926  Dexmedetomidine
Drug groups > Metabolizing enzyme substrate > DG02855  CYP2E1 substrate > DG00926  Dexmedetomidine
Target-based classification of drugs > G Protein-coupled receptors > Rhodopsin family > Adrenaline > ADRA2
New drug approvals in the USA [br08319.html] > New molecular entities and new therapeutic biological products
New drug approvals in Europe [br08329.html] > European public assessment reports (EPAR) authorised medicine
New drug approvals in Japan [br08318.html] > Drugs with new active ingredients
New drug approvals in the USA, Europe and Japan [br08328.html] > Approval dates by FDA, EMA and PMDA
Drug metabolizing enzymes and transporters [br08309.html] > Drug metabolizing enzymes

Comment:
Therapeutic category: 1129
ATC code: N05CM18
Chemical structure group: DG00926
Product (DG00926): D01205<JP/US>

Cross-references:
CAS: 145108-58-3
PubChem: 7848268
ChEBI: 31472
LigandBox: D01205
